Equation: 2-dehydropantoate = 3-methyl-2-oxobutanoate + formaldehyde
Left side:
- 2-dehydropantoate: CHEBI:11561; formula C6H9O4, charge -1; SMILES CC(C)(CO)C(=O)C(=O)[O-]
Right side:
- 3-methyl-2-oxobutanoate: CHEBI:11851; formula C5H7O3, charge -1; SMILES CC(C)C(=O)C(=O)[O-]
- formaldehyde: CHEBI:16842; formula CH2O, charge 0; SMILES C=O
Reaction SMILES (left to right): CC(C)(CO)C(=O)C(=O)[O-]>>CC(C)C(=O)C(=O)[O-].[H]C([H])=O
Status: approved, chemically balanced.

Literature: PMID:13475336

Enzyme classification: EC 4.1.2.12, 2-dehydropantoate aldolase
Gene Ontology function: GO:0050013 2-dehydropantoate aldolase activity
Cross-references: MetaCyc KETOPANTOALDOLASE-RXN; KEGG R01216
Rhea entry RHEA:23276.
